Reaction: 7',9'-cis-lycopene (MNXM10392) + Acceptor (MNXM8975) + 2 H2O (WATER) = 9'-cis-neurosporene (MNXM10457) + a reduced two electron carrier (MNXM36) + O2 (MNXM735438)
Not balanced or not checked.
Compounds:
- 7',9'-cis-lycopene (MNXM10392; metacycM:CPD-12371), C40H56, charge 0, SMILES CC(C)=CCC/C(C)=C/C=C\C(C)=C/C=C/C(C)=C/C=C/C=C(C)/C=C/C=C(C)/C=C/C=C(\C)CCC=C(C)C
- Acceptor (MNXM8975; keggC:C00028)
- H2O (WATER; mnx:WATER), H2O, charge 0, SMILES [H]O[H]
- 9'-cis-neurosporene (MNXM10457; metacycM:CPD-12368), C40H58, charge 0, SMILES CC(C)=CCC/C(C)=C/C=C/C(C)=C/C=C/C(C)=C/C=C/C=C(C)/C=C/C=C(/C)CC/C=C(\C)CCC=C(C)C
- a reduced two electron carrier (MNXM36; metacycM:Donor-H2), H4*, charge 0, SMILES [H][*]([H])([H])[H]
- O2 (MNXM735438; chebi:15379), O2, charge 0, SMILES O=O

The same reaction in each source database:
- MetaCyc: 9'-cis-neurosporene + a reduced two electron carrier + dioxygen => 7',9'-cis-lycopene + an oxidized electron carrier + 2 H2O
- ModelSEED: O2 + 9'-cis-neurosporene + Donor-H2 = 2 H2O + Acceptor + 7',9'-cis-lycopene

Names: RXN-11401.c; RXN-11401.d; 9,9'-di-cis-zeta-carotene desaturase
EC numbers: 1.3.5.6 (9,9'-di-cis-zeta-carotene desaturase)
Source identifiers: MetaCyc RXN-11401, ModelSEED rxn21784, ModelSEED rxn28194
MetaNetX MNXR116907
